Transport systems of one family in the Transporter Classification Database (Putative transport proteins).

Uncharacterized protein of 205 aas and 5 TMSs
  Example: UP of Leptospira interogans [Spirochaetes]
  Protein: Q8EYR1 - Putative uncharacterized protein - Leptospira interrogans serogroup Icterohaemorrhagiae serovar Lai (strain 56601) - 5 TMS

Uncharacterized protein of 204 aas and 5 TMSs
  Example: UP of Leptospira biflexa [Spirochaetes]
  Protein: B0SJ50 - Uncharacterized protein - Leptospira biflexa serovar Patoc (strain Patoc 1 / ATCC 23582 / Paris) - 4 TMS

Uncharacterized protein of 202 aas and 5 TMSs.
  Example: UP of Leptospiraceae bacterium (activated sludge metagenome)
  Protein: MCB1141864.1 - MAG: hypothetical protein KDK54_06470 - Leptospiraceae bacterium - 5 TMS

Uncharacterized protein of 231 aas and 5 TMSs.
  Example: UP of Bacillus sp. [Firmicutes]
  Protein: A3IFY8 - Uncharacterized protein - Bacillus sp. B14905 - 5 TMS

Uncharacterized protein of 203 aas and 5 TMSs
  Example: UP of Solibacillus silvestris (Bacillus silvestris) [Firmicutes]
  Protein: F2F8V0 - Predicted membrane protein - Solibacillus silvestris (strain StLB046) - 5 TMS

Uncharacterized protein of 216 aas and 5 TMSs
  Example: UP of Bacillus cereus [Firmicutes]
  Protein: B7IJ88 - Uncharacterized protein - Bacillus cereus (strain G9842) - 5 TMS

Uncharacterized protein of 198 aas and 5 TMSs
  Example: UP of Heliobacterium modesticaldum [Firmicutes]
  Protein: B0TI82 - Putative uncharacterized protein - Heliobacterium modesticaldum (strain ATCC 51547 / Ice1) - 5 TMS

Uncharacterized protein of 207 aas and 5 TMSs
  Example: UP of Ammonifex degensii [Firmicutes]
  Protein: C9RAC0 - Putative uncharacterized protein - Ammonifex degensii (strain DSM 10501 / KC4) - 5 TMS

Uncharacterized protein of 251 aas and 5 TMSs
  Example: UP of Desulfotomaculum carboxydivorans [Firmicutes]
  Protein: F6B653 - Putative uncharacterized protein - Desulfotomaculum carboxydivorans (strain DSM 14880 / VKM B-2319 / CO-1-SRB) - 5 TMS

Uncharacterized protein of 212 aas and 5 TMSs (B8GHI5). The adjacent gene encodes a homologue of 209 aas and 5 TMSs (B8GHI4; e-41), then a 415 aas protein with 2 TMSs, N- and C-terminal (B8GHI3), then an ABC ATPase of 234 aas (B8GHI2), then a type 3 membrane ABC protein of 4 TMSs (B8GHI1) and then an inner membrane PrsW type protease (B8GHI0). B8GHI2 and B8GHI1 appear to comprise an ABC transporter assigned TC# 3.A.1.122.21. This protein may be a chitinase (see also TC# 1.E. (Krone et al. 2023). Piperacillin/tazobactam resistance has been reported in a clinical isolate of E. coli due to IS26-mediated amplification of blaTEM-1B
  Example: UP of Methanosphaerula palustris [Euryarchaea]
  Proteins: MPAL_RS06275 (B8GHI5) - Putative uncharacterized protein - Methanosphaerula palustris (strain ATCC BAA-1556 / DSM 19958 / E1-9c) - 5 TMS; Q8GHI4 - Chi1 protein - Aeromonas caviae - 1 TMS; Q8GHI3 - Beta-lactamase - Proteus mirabilis - 1 TMS

Uncharacterized protein of 210 aas and 4 TMSs
  Example: UP of Methanosarcina barkeri [Euryarchaea]
  Protein: Q46DY3 - Uncharacterized protein - Methanosarcina barkeri (strain Fusaro / DSM 804) - 4 TMS

Uncharacterized protein of 174 aas and 4 TMSs
  Example: UP of Archaeoglobus fulgidus [Euryarchaera]
  Protein: AF_RS00725 (O30090) - Conserved hypothetical transmembrane protein - Archaeoglobus fulgidus (strain ATCC 49558 / VC-16 / DSM 4304 / JCM 9628 / NBRC 100126) - 4 TMS

Uncharacterized protein of 227 aas and 5 TMSs
  Example: UP of Leptospira santarosai [Spirochaetes]
  Protein: K8M8C6 - Uncharacterized protein - Leptospira santarosai str. JET - 5 TMS

Uncharacterized protein of 198 aas and 5 TMSs
  Example: UP of Methanocorpusculum labreanum [Euryarchaea]
  Protein: A2SPV4 - Uncharacterized protein - Methanocorpusculum labreanum (strain ATCC 43576 / DSM 4855 / Z) - 5 TMS

Uncharacterized putative ABC-type transporter with three constituents, one of 194 aas and 5 TMSs (A3U434), one encoding another hydrophobic protein of 161 aas and 4 TMSs (A3U435) and another gene encoding an ABC-type ATPase of 251 aas (SufC; A3U437) in the same gene cluster.
  Example: Putative ABC efflux transporter of Pseudooceanicola batsensis (Oceanicola batsensis) [Proteobacteria]
  Proteins: A3U434 - Uncharacterized protein - Oceanicola batsensis HTCC2597 - 5 TMS; A3U435 - Uncharacterized protein - Pseudooceanicola batsensis (strain ATCC BAA-863 / DSM 15984 / KCTC 12145 / HTCC2597) - 4 TMS; A3U437 - Suf C, ATPase - Pseudooceanicola batsensis (strain ATCC BAA-863 / DSM 15984 / KCTC 12145 / HTCC2597)

Yos1 protein of the Pfam Yip1 superfamily of 220 aas and 5 TMSs. Yos1 is a subunit of the Yip1-Yif1 complex. Its loss blocks transfer between the ER and the Golge apparatus (Heidtman et al. 2005).
  Example: UP of Caldicellulosiruptor saccharolyticus [Firmicutes]
  Proteins: A4XGX6 - Uncharacterized protein - Caldicellulosiruptor saccharolyticus (strain ATCC 43494 / DSM 8903) - 5 TMS; A4XGX5 - ABC transporter related protein - Caldicellulosiruptor saccharolyticus (strain ATCC 43494 / DSM 8903 / Tp8T 6331); A4XGX4 - Uncharacterized protein - Caldicellulosiruptor saccharolyticus (strain ATCC 43494 / DSM 8903 / Tp8T 6331) - 5 TMS

Uncharacterized protein of 196 aas and 5 TMSs.
  Example: UP of Rubrobacter xylanophilus [Actinobacteria]
  Protein: Q1AS57 - Uncharacterized protein - Rubrobacter xylanophilus (strain DSM 9941 / NBRC 16129) - 4 TMS

Uncharacterized protein of 221 aas and 5 TMSs. Also similar to 3.A.1.122.2.
  Example: UP of Carboxydothermus hydrogenoformans [Firmicutes]
  Protein: Q3A9Y1 - Uncharacterized protein - Carboxydothermus hydrogenoformans (strain Z-2901 / DSM 6008) - 5 TMS

Uncharacterized protein of 267 aas and 5 TMSs with an N-terminal zinc_ribbon_2 domain.
  Example: UP of Candidatus Lokiarchaeota archaeon CR_4
  Protein: OLS13438 - OLS13438.1 hypothetical protein RBG13Loki_2892 - Candidatus Lokiarchaeota archaeon CR_4 - 5 TMS

YknW, a membrane protein of 231 aas and 5 TMSs, is part of an unusual four-component ABC transporter, which is required for protection against the killing factor SdpC (sporulation-delaying protein). YknW plays an essential role in the assembly of the YknXYZ ABC transport complex (TC# 3.A.1.122.2) and interacts directly with it (Yamada et al. 2012).
  Example: YknW of Bacillus subtilis
  Protein: yknW (O31709) - Membrane protein YknW - Bacillus subtilis (strain 168) - 5 TMS - Cell membrane / Multi-pass membrane protein

YIP family protein of 245 aas and 5 TMSs.
  Example: YIP of Gemmatirosa kalamazoonesis
  Protein: WP_025412638.1 - YIP1 family protein - Gemmatirosa kalamazoonesis - 5 TMS

Uncharacterized protein of 199 aas and 5 TMSs.
  Example: UP of Staphylococcus agnetis
  Protein: WP_037567351 - WP_037567351.1 hypothetical protein - Staphylococcus agnetis - 5 TMS

YIP family protein of 316 aas and 5 TMSs.
  Example: YIP of Terriglobus roseus
  Protein: SEB76767.1 - Yip1 domain-containing protein - Terriglobus roseus - 6 TMS

Uncharacterized protein of 229 aas and 5 TMSs. This protein show weak similarity with a membeer of family 9.B.135 (the eukaryotic Yip family).
  Example: UP of Arenimonas caeni
  Protein: WP_106990992.1 - hypothetical protein - Arenimonas caeni - 5 TMS

Uncharacterized protein of 250 aas and 5 TMSs
  Example: UP of Thermoprotei archaeon
  Protein: RLF25247.1 - hypothetical protein DRN15_00915 - Thermoprotei archaeon - 5 TMS

Uncharacterized protein of 203 aas and 5 TMSs
  Example: UP of Pseudomonas fluorescens [Proteobacteria]
  Protein: J2MRK2 - Uncharacterized protein - Pseudomonas fluorescens Q2-87 - 5 TMS

Uncharacterized protein of 203 aas and 5 TMSs with UniProt acc# of F9ZP17. F9ZP16 is a Membrane Fusion Protein (MFP: TC#8.A.1) and F9ZP15 is an outer membrane factor (OMF; TC# 1.B.17). There is no direct evidence that these three proteins function together.
  Example: UP of Acidithiobacillus caldus [Proteobacteria]
  Proteins: F9ZP17 - Putative uncharacterized protein - Acidithiobacillus caldus (strain SM-1) - 5 TMS; F9ZP16 - Membrane fusion component of tripartite multidrug resistance system - Acidithiobacillus caldus (strain SM-1) - 1 TMS; F9ZP15 - Outer membrane component of tripartite multidrug resistance system - Acidithiobacillus caldus (strain SM-1) - 3 TMS - Cell membrane / Lipid-anchor

Uncharacterized protein of 199 aas and 5 TMSs
  Example: UP of Aromatoleum aromaticum [Proteobacteria]
  Protein: Q5P2M7 - Putative uncharacterized protein - Aromatoleum aromaticum (strain EbN1) - 5 TMS

Uncharacterized protein of 386 aas and 5 TMSs
  Example: UP of Sphingobium sp. SYK-6 [Proteobacteria]
  Protein: G2II29 - Putative uncharacterized protein - Sphingobium sp. SYK-6 - 5 TMS

Uncharacterized protein of 202 aas and 5 TMSs
  Example: UP of Alkalilimnicola ehrlichii [Proteobacteria]
  Protein: Q0A9J2 - Uncharacterized protein - Alkalilimnicola ehrlichii (strain ATCC BAA-1101 / DSM 17681 / MLHE-1) - 5 TMS

Uncharacterized protein of 181 aas and 5 TMSs
  Example: UP of Bacteroides ovatus [Bacteroidetes]
  Protein: A7LTW6 - Uncharacterized protein - Bacteroides ovatus (strain ATCC 8483 / DSM 1896 / JCM 5824 / NCTC 11153) - 5 TMS

Uncharacterized protein of 191 aas and 5 TMSs
  Example: UP of Deinococcus maricopensis [Deinococcus/Thermus]
  Protein: E8U401 - Uncharacterized protein - Deinococcus maricopensis (strain DSM 21211 / LMG 22137 / NRRL B-23946 / LB-34) - 5 TMS

Uncharacterized protein of 175 aas and 5 TMSs
  Example: UP of Deinococcus cellulosilyticus
  Protein: GEM49589.1 - hypothetical protein DC3_52240 - Deinococcus cellulosilyticus NBRC 106333 = KACC 11606 - 5 TMS

Yip family protein of 336 aas and 5 C-terminal TMSs.
  Example: Yip family protein of Dictyobacter aurantiacus
  Protein: WP_126600326.1 - YIP1 family protein - Dictyobacter aurantiacus - 5 TMS

Uncharacterized protein of 226 aas and 5 TMSs
  Example: UP of Candidatus Altiarchaeales archaeon
  Protein: PKP56658.1 - hypothetical protein CVT88_09970 - Candidatus Altiarchaeales archaeon HGW-Altiarchaeales-1 - 5 TMS

DUF1282 domain-containing protein of 226 aas and 5 TM
  Example: DUF1282 protein of Litorilinea aerophila
  Protein: WP_141611575.1 - DUF1282 domain-containing protein - Litorilinea aerophila - 5 TMS

Uncharacterized protein of 168 aas and 4 TMSs in a 2 + 2 TMS arrangement
  Example: UP of Hydrocarboniphaga effusa
  Protein: WP_007185547.1 - membrane protein - Hydrocarboniphaga effusa - 4 TMS

Name of this entry: The 4-5 TMS Putative Chaperone (4-5PC) Family (TC 9.B.29).